Fam129a: innate immunity interactions
Curated in InnateDB. Organism: Mus musculus.

Complex of 12 interactors (physical association). pull down, B cell, B-lymphoma cell line, PMID 21186367